MNXR137201: C-4 methylsterol oxidase

Reaction: 4,4-dimethylzymosterol + 3 O2 = intermediate-methylzymosterol-I
Not balanced or not checked.
Compounds:
- 4,4-dimethylzymosterol (MNXM728841; seedM:cpd15210)
- O2 (MNXM735438; chebi:15379), O2, charge 0, SMILES O=O
- intermediate-methylzymosterol-I (MNXM732412; seedM:cpd15212)

The same reaction in each source database:
- ModelSEED rxn12912 (C-4 methylsterol oxidase; ERG25_1): 3 O2 + 4,4-dimethylzymosterol = intermediate-methylzymosterol-I
